24-methyldesmosterol (cpd24469) in ModelSEED biochemistry

formula C28H46O, charge 0, mass 398.0; SMILES CC(C)=C(C)CC[C@@H](C)[C@H]1CC[C@H]2[C@@H]3CC=C4C[C@@H](O)CC[C@]4(C)[C@H]3CC[C@]12C; InChIKey YTFTXKBJICNYCV-PXBBAZSNSA-N

MetaCyc CPD-4141

Formed in:
- 24-Methylenecholesterol <=> 24-methyldesmosterol (rxn23906)
Consumed in:
- NADPH + H+ + 24-methyldesmosterol => NADP + Campesterol (rxn24242, EC 1.3.-.-)
- 2 H+ + 24-methyldesmosterol <=> (24S)-methylcholest-5-en-3beta-ol (rxn24846, EC 1.3.-.-)
- 2 H+ + 24-methyldesmosterol <=> Campesterol (rxn30883, EC 1.3.-.-)
- 24-methyldesmosterol + Donor-H2 <=> Acceptor + (24S)-methylcholest-5-en-3beta-ol (rxn44907)
- NADPH + H+ + 24-methyldesmosterol => NADP + (24S)-methylcholest-5-en-3beta-ol (rxn59664)